MSRB3: innate immunity interactions
Curated in InnateDB. Organism: Homo sapiens.

MSRB3 interacts with CEBPD (physical association; MSRB3 dna). chromatin immunoprecipitation array, keratinocyte, breast, PMID 21072181